Regulator: WNT10B
Type: protein
Organism: Homo sapiens
Identifier: O00744
Protein name: Protein Wnt-10b

Targets:
- WNT10B up-regulates CTNNB1 (indirect). PMID 21872687
- WNT10B down-regulates Adipogenesis (phenotype) (indirect). PMID 12055200
- WNT10B up-regulates FZD1 by binding. PMID 12055200
- WNT10B up-regulates the activity of FZD1 by binding. PMID 19008118
- WNT10B up-regulates FZD2 by binding. PMID 12055200
- WNT10B up-regulates FZD3 by binding. PMID 15578921
- WNT10B up-regulates FZD5 by binding. PMID 12055200
- WNT10B up-regulates LRP5 by binding. PMID 15578921
- WNT10B up-regulates the activity of LRP6 by binding. PMID 15578921